Automatic matches of the figure's words to Homo sapiens gene names (unchecked): JAK1, TYK2, STAT1, STAT2, IRF9, OAS1, MX1

Caption: Mechanisms by which FMDV 3D protein targets STAT2 to impede the activation of the JAK-STAT signaling pathway. Upon FMDV infection of host cells, the viral 3D protein interacts with STAT2, hinders the phosphorylation and inhibits the nuclear translocation of STAT2, thereby blocks the activation of the JAK-STAT signaling pathway and suppresses host antiviral response
Paper: Foot-and-mouth disease virus 3D polymerase antagonizes the interferon signaling pathway by blocking STAT2 nuclear translocation. Kangli Li, et al. Virus Res. 2026 Jan;363(NA). PMC12741290, F6
Pathway figure: Mechanisms by which FMDV 3D protein targets STAT2 to impede the activation of the JAK-STAT signaling pathway
